# melR to melA operon

Organism: Bacillus subtilis 168
Source: SubtiWiki

Genes in order:
1. melR (BSU_30260): transcriptional regulator (LacI family)
2. melE (BSU_30270): ABC transporter (binding protein)
3. melD (BSU_30280): ABC transporter (permease)
4. melC (BSU_30290): sugar ABC transporter
5. melA (BSU_30300): alpha-galactosidase

Repressed by: ccpA, melR
Sigma factor: sigA
